cyclo-Arg-Asp biosynthetic gene cluster (FunBGCs FBGC00655)

Organism: Penicillium thymicola
Core enzymes: RCDPS

Genes, in cluster order
- pthA (WCB22921.1): arginine-containing cyclodipeptide synthase PthA

References: PMID 36702957, doi:10.1038/s41589-022-01246-6